Organism: Methanocaldococcus jannaschii (strain ATCC 43067 / DSM 2661 / JAL-1 / JCM 10045 / NBRC 100440) (Methanococcus jannaschii)

Sub-pathway: prephenate from chorismate
Step 1 of 1: Chorismate mutase, gene aroQ (MJ0246), UniProt Q57696, EC 5.4.99.5
  chorismate = prephenate [RHEA:13897] PMID:9665711

Pathway: prephenate biosynthesis (metabolic intermediate biosynthesis) in Methanocaldococcus jannaschii (strain ATCC 43067 / DSM 2661 / JAL-1 / JCM 10045 / NBRC 100440) (Methanococcus jannaschii).
